Glutamine transport ATP-binding protein glnQ (glnQ, b0809, UniProt P10346)

Organism: Escherichia coli K-12 MG1655
Location: Cell inner membrane; Peripheral membrane protein
General function: Involved in nucleotide binding
Specific function: Part of the binding-protein-dependent transport system for glutamine. Probably responsible for energy coupling to the transport system

Reactions
L-Glutamine + Adenosine triphosphate + Water => Adenosine diphosphate + Phosphate + Hydrogen ion + L-Glutamine + ADP

Metabolites
Adenosine triphosphate; ADP; Hydrogen ion; L-Glutamine; Phosphate; Water

Gene Ontology
Function: adenyl nucleotide binding; adenyl ribonucleotide binding; ATP binding; ATPase activity; binding; catalytic activity; hydrolase activity; hydrolase activity, acting on acid anhydrides; hydrolase activity, acting on acid anhydrides, in phosphorus-containing anhydrides; nucleoside binding; nucleoside-triphosphatase activity; nucleotide binding; purine nucleoside binding; pyrophosphatase activity

References
PMID 9278503, PMID 16738553, PMID 3027504, PMID 8905232, PMID 16079137